beta-Naphthoflavone
Luciobarbus graellsii, Comparative Toxicogenomics Database, MeSH D019324

Beta-Naphthoflavone results in increased expression of mRNA:
- CYP1A (PMID 17217992)
